Compound: 3-Dehydro-L-threonate
KEGG compound C03064
Also called: 3-Dehydro-D-erythronate

Properties:
- Formula: C4H6O5
- Exact mass: 134.0215
- Mol weight: 134.09

Reactions:
- Threonate + NAD+ <=> 3-Dehydro-L-threonate + NADH + H+ (R03733, EC 1.1.1.129)
- ATP + 3-Dehydro-L-threonate <=> ADP + 3-Dehydro-4-phospho-D-erythronate (R11707, EC 2.7.1.217)
- 2-Dehydro-D-erythronate <=> 3-Dehydro-L-threonate (R11722, EC 5.3.1.35)

Pathways:
- Ascorbate and aldarate metabolism (map00053)
- Metabolic pathways (map01100)

Cross-references:
- PubChem: 5964
- ChEBI: 16943
- J-GLOBAL: J2.740.512F
